KIT (KIT proto-oncogene, receptor tyrosine kinase)
Homo sapiens, PhosphoSitePlus kinase-substrate dataset

Notation: residue and position, then seven residues on each side, with modifiable residues in lower case

Substrates (4):
- KIT (KIT proto-oncogene, receptor tyrosine kinase): Y553 KyLQKPMyEVQWKVV (in vitro); Y703 DHAEAALyKNLLHSK in PK_Tyr_Ser-Thr (in vitro); Y568 EEINGNNyVyIDPTQ (in vitro); Y547 VMILTYKyLQKPMyE (in vitro); Y936 SEsTNHIysNLANCs (in vitro); Y721 CSDStNEyMDMKPGV in PK_Tyr_Ser-Thr (in vitro); Y570 INGNNyVyIDPTQLP (in vitro); Y823 DIKNDsNyVVKGNAR in PK_Tyr_Ser-Thr (in vitro)
- LAT2 (linker for activation of T cells family member 2): Y110 RHGsEEAyIDPIAME in LAT2 (in vivo); Y118 IDPIAMEyyNWGRFS in LAT2 (in vivo)
- PHB1 (prohibitin 1): Y259 SRSRNItyLPAGQsV (in vivo and in vitro)
- SLA (Src like adaptor): Y273 sFFSSPPyFED____ (in vivo); Y120 SETKkGFySLSVRHR in SH2 (in vivo); Y258 KksIsLMyGGskRkS (in vivo)
